Pathway figure: HPV16 Entry into Epithelial Cells: Running a Gauntlet
Paper: HPV16 Entry into Epithelial Cells: Running a Gauntlet. Snježana Mikuličić, et al. Viruses. 2021 Dec;13(12):2460. PMC8706107, F1
Possible Homo sapiens genes, matched automatically to the figure's text: PML, IFNG, CGAS, MYPOP, SP100
Possible Mus musculus genes, matched automatically to the figure's text: Pml, Ifng, Cgas, Mypop, Sp100

Caption: Diagram of HPV16 entry into their host cells with a focus on host restriction factors. (1) Extracellular events. HPV16 requires mitotically active epithelial cells for a successful infection and subsequent replication. However, various defense mechanisms form a physical, chemical or biological barrier to prevent viral access. This includes nondividing cells, extracellular antimicrobial factors, such as HD5 and vimentin, and innate immune cells including Langerhans cells (LC). Nevertheless, virions gain access through epithelial wounding, allowing the attachment to virus receptors, conformational changes of the capsid, and formation of an entry platform. (2) Clathrin-independent endocytosis. HPV enter epithelial cells via an unconventional clathrin-independent endocytic pathway that involves multiple signaling events, resulting in transmembrane protein clustering, recruitment of cytoplasmic endocytosis factors, and induction of actin dynamics. These events induce inward budding and fission of the membrane to noncoated vesicles. (3) Post-endocytic trafficking. Once inside the cell, trafficking adaptors form an early trafficking complex to facilitate early endosome (EE) maturation and virus trafficking to late endosome/multivesicular bodies (LE/MVB). The low pH inside of LE/MVBs facilitates capsid disassembly. Stable L2 insertion into the endosomal membrane is assisted by a translocation complex and allows further trafficking and virus escape from autophagosomal and lysosomal degradation by proteases. (4) Retrograde transport. L2 interaction with protein complexes involved in retrograde trafficking fulfill the subsequent virus transport to the TGN. With L2 as the only viral component being exposed to the cytosol, the infectious complex evades cytosolic DNA sensors, including the cGAS/STING pathway. The antiviral transmembrane protein stannin can induce sorting of HPV16 to lysosomes and virus degradation. (5) Minus-end directed transport. With the onset of mitosis, the fragmentation of the TGN and breakdown of the nuclear membrane allow the release and transport of membrane-encased virions towards mitotic chromatin. Here, the minus-end directed transport along microtubules is dependent on L2 interaction with the dynein motor complex and components of nuclear import machinery. Tethering of the virus vesicle to mitotic chromatin facilitates the localization inside the nucleus after completion of mitosis. (6) PML NB association. Inside the nucleus, released viral DNA can be detected and repressed by nuclear restriction factors, such as Sp100 and MYPOP. HPV16 association with reassembling PML NBs after mitosis leads to modified virus-associated PML NBs, probably providing a protective environment for the establishment of infection and (7) viral gene expression. Created with BioRender.com (accessed on: 12 November 2021).
